Automatic matches of the figure's words to Homo sapiens gene names (unchecked): TRPC6, RAC1, RHOA, CD2AP, SSH1, CDC42, IQGAP1, ACTN4

Caption: Modulation of the actin cytoskeleton within the foot processes. At the SD, nephrin acts as a signaling hub to interact with other proteins. Nephrin interacts with CD2AP with a subunit of PI3K and then activates the Akt kinase pathway, leading to actin cytoskeleton rearrangement. The adaptor protein Nck binds to phosphorylated nephrin and N-WASP, stimulating the Arp2/3 complex, which triggers actin polymerization. The scaffolding protein IQGAP1 interacts with nephrin and regulates actin dynamin. In DKD, insulin modulates actin cytoskeleton rearrangement by activating TRPC6, affecting AMPKα and PKGIα, and then regulating RhoA and Rac1. These interactions can regulate the PAK/cofilin-dependent signaling pathway. Dynamin functions in endocytosis and regulates the scission and release of vesicles. Rabs are localized in close proximity to vesicles within FPs and serve as predominant mediators of vesicle trafficking while closely interacting with cytoskeleton proteins. Abbreviations: FPs: foot processes; SD: slit diaphragm; GBM: glomerular basement membrane; AFs: actin filaments; TRPC6: Transient receptor potential channel 6; CD2AP: CD2-associated protein; CAPZ: F-actin capping protein; PAK: p21-activated kinases; Nck: Non-catalytic region of tyrosine kinase; N-WASP: neuronal Wiskott–Aldrich syndrome protein; Arp2/3: actin-related proteins 2/3; ACTN4: α-actinin-4; NEPH1: nephrin-like protein 1; NHEFR 2: Na+/H+ exchange regulatory cofactor 2; IR: insulin receptor; AMPKα: AMP-activated protein kinase α; PKGIα: protein kinase G type Iα; ROCK: Rho-associated protein kinase; IQGAP1: IQ domain GTPase-activating protein 1; PI3K: phosphoinositide 3-kinase; PKB: protein kinase B; Ca2+: calcium; F-actin: filamentous actin
Paper: Cytoskeleton Rearrangement in Podocytopathies: An Update. Sijia Ma, et al. Int J Mol Sci. 2024 Jan;25(1). PMC10779434, F2
Pathway figure: The actin cytoskeleton within the foot processes
